Pathway figure: Sinapic Acid and Sinapate Esters in Brassica: Innate Accumulation, Biosynthesis, Accessibility via Chemical Synthesis or Recovery From Biomass, and Biological Activities
Paper: Sinapic Acid and Sinapate Esters in Brassica: Innate Accumulation, Biosynthesis, Accessibility via Chemical Synthesis or Recovery From Biomass, and Biological Activities. V. P. Thinh Nguyen, et al. Front Chem. 2021;9:664602. PMC8161205, F3

Caption: Formation of phenylalanine following the shikimate pathway. Squared boxes indicate relevant intermediates.
